SETBP1: innate immunity interactions
Curated in InnateDB. Organism: Homo sapiens.

- APP interacts with SETBP1 (physical association). protein array, PMID 21832049